PDE6D: pathway-derived functional interactions
Reactome functional interaction network. Organism: Homo sapiens.

- PDE6D inhibits (-) [inhibition, same complex, shared input] KRAS.
- PDE6D inhibits (-) [inhibition, same complex] CALM3.
- PDE6D is functionally linked, without direction, to [same complex, shared input] ARL13B, ARL2, INPP5E.